# yczE

Organism: Bacillus subtilis 168
Source: DBTBS 4.1

Genes
Genes Synonyms Direction Genome position Function COG ID
yczE
- 408240..408887 COG2364S

Operon evidence: Northern blotting (0.65 kb transcript)
Reference: BSORF

Promoters

No Data

Terminator

Terminator sequence Absolute position Position from stop codon Free energy [kcal/mol] Downstream of
TAAAACAAAGCCGCCTTGGCTTTGTTTTTTTATTTTCTC
     >>>>>>>     <<<<<<<
408219..408237
3..21
-11.9
yczE
